Regulon: bauR regulon
Organism: Pseudomonas aeruginosa PAO1
Source: Abasy Atlas
Regulator gene: PA0133, HTH-type transcriptional activator BauR

Activated targets (6):
- bauD (PA0129), gamma-aminobutyrate permease: strong evidence
- bauA (PA0132), beta alanine--pyruvate transaminase: strong evidence
- bauB (PA0131), hypothetical protein: strong evidence
- bauC (PA0130), aldehyde dehydrogenase: strong evidence
- bauR (PA0133), transcriptional regulator: strong evidence
- PA1566, hypothetical protein: strong evidence
